# Sulfoquinovose metabolism
KEGG reference pathway map00566

Sulfoquinovose degradation, sulfoglycolytic Entner-Doudoroff pathway, sulfoquinovose => (S)-3-sulfolactate (module M01050)
1) 6-Sulfo-alpha-D-quinovose => 6-Deoxy-6-sulfo-D-glucono-1,5-lactone. Reaction R13567: 6-Sulfo-alpha-D-quinovose + NAD+ <=> 6-Deoxy-6-sulfo-D-glucono-1,5-lactone + NADH + H+ [EC 1.1.1.390]. Catalysed by sulfoquinovose 1-dehydrogenase (K28631).
2) New starting compound: 6-Sulfo-beta-D-quinovose => 6-Deoxy-6-sulfo-D-glucono-1,5-lactone. Reaction R13568: 6-Sulfo-beta-D-quinovose + NAD+ <=> 6-Deoxy-6-sulfo-D-glucono-1,5-lactone + NADH + H+ [EC 1.1.1.390]. Catalysed by sulfoquinovose 1-dehydrogenase (K28631).
3) 6-Deoxy-6-sulfo-D-glucono-1,5-lactone => 6-Deoxy-6-sulfo-D-gluconate. Reaction R11242: 6-Deoxy-6-sulfo-D-glucono-1,5-lactone + H2O <=> 6-Deoxy-6-sulfo-D-gluconate [EC 3.1.1.99]. Catalysed by 6-deoxy-6-sulfogluconolactonase (K28632).
4) 6-Deoxy-6-sulfo-D-gluconate => 2-Dehydro-3,6-dideoxy-6-sulfo-D-gluconate. Reaction R11214: 6-Deoxy-6-sulfo-D-gluconate <=> 2-Dehydro-3,6-dideoxy-6-sulfo-D-gluconate + H2O [EC 4.2.1.162]. Catalysed by 6-deoxy-6-sulfo-D-gluconate dehydratase (K28633).
5) 2-Dehydro-3,6-dideoxy-6-sulfo-D-gluconate => (2S)-3-Sulfolactaldehyde. Reaction R11213: 2-Dehydro-3,6-dideoxy-6-sulfo-D-gluconate <=> (2S)-3-Sulfolactaldehyde + Pyruvate [EC 4.1.2.58]. Catalysed by 2-dehydro-3,6-dideoxy-6-sulfogluconate aldolase (K28634).
6) (2S)-3-Sulfolactaldehyde => (S)-3-Sulfolactate. Reaction R11678: (2S)-3-Sulfolactaldehyde + NADP+ + H2O <=> (S)-3-Sulfolactate + NADPH + H+ [EC 1.2.1.97]. Catalysed by 3-sulfolactaldehyde dehydrogenase (K28635).

Sulfoquinovose degradation, beta-sulfoquinovose => isethionate (module M01052)
1) Reaction R10765: 6-Sulfo-beta-D-quinovose <=> 6-Deoxy-6-sulfo-D-fructose [EC 5.3.1.31]. Catalysed by sulfoquinovose isomerase (yihS, K18479); sulfoquinovose isomerase (sqvD, K28652). Genes: E. coli yihS.
2) 6-Deoxy-6-sulfo-D-fructose => 4-Deoxy-4-sulfo-D-erythrose + D-Xylulose 5-phosphate. Reaction R13000: 6-Deoxy-6-sulfo-D-fructose + D-Glyceraldehyde 3-phosphate <=> D-Xylulose 5-phosphate + 4-Deoxy-4-sulfo-D-erythrose [EC 2.2.1.15]. Catalysed by 6-deoxy-6-sulfo-D-fructose transketolase subunit SqwG (sqwG, K28644); 6-deoxy-6-sulfo-D-fructose transketolase subunit SqwH (sqwH, K28645).
3) Reaction R13008: 4-Deoxy-4-sulfo-D-erythrose <=> 4-Deoxy-4-sulfo-D-erythrulose [EC 5.3.1.37]. Catalysed by 4-deoxy-4-sulfo-D-erythrose isomerase (sqwI, K28646).
4) 4-Deoxy-4-sulfo-D-erythrulose => Sulfoacetaldehyde + D-Xylulose 5-phosphate. Reaction R13001: 4-Deoxy-4-sulfo-D-erythrulose + D-Glyceraldehyde 3-phosphate <=> D-Xylulose 5-phosphate + Sulfoacetaldehyde [EC 2.2.1.15]. Catalysed by 6-deoxy-6-sulfo-D-fructose transketolase subunit SqwG (sqwG, K28644); 6-deoxy-6-sulfo-D-fructose transketolase subunit SqwH (sqwH, K28645).
5) Sulfoacetaldehyde => 2-Hydroxyethanesulfonate. Reaction R13009: 2-Hydroxyethanesulfonate + NAD+ <=> Sulfoacetaldehyde + NADH + H+ [EC 1.1.1.433]. Catalysed by sulfoacetaldehyde reductase (NADH) (sarD, tauF, K25985).

Sulfoquinovose degradation, sulfoglycolytic Embden-Meyerhof pathway, beta-sulfoquinovose => (S)-DHPS (module M01049)
1) 6-Sulfo-beta-D-quinovose => 6-Deoxy-6-sulfo-D-fructose. Reaction R10765 (yihS, sqvD), as in step 1 of module M01052.
2) 6-Deoxy-6-sulfo-D-fructose => 6-Deoxy-6-sulfo-D-fructose 1-phosphate. Reaction R10970: ATP + 6-Deoxy-6-sulfo-D-fructose <=> ADP + 6-Deoxy-6-sulfo-D-fructose 1-phosphate [EC 2.7.1.184]. Catalysed by sulfofructose kinase (yihV, K18478). Genes: E. coli yihV.
3) 6-Deoxy-6-sulfo-D-fructose 1-phosphate => (2S)-3-Sulfolactaldehyde. Reaction R10760: 6-Deoxy-6-sulfo-D-fructose 1-phosphate <=> Glycerone phosphate + (2S)-3-Sulfolactaldehyde [EC 4.1.2.57]. Catalysed by sulfofructosephosphate aldolase (yihT, K01671). Genes: E. coli yihT.
4) (2S)-3-Sulfolactaldehyde => (2S)-2,3-Dihydroxypropane-1-sulfonate. Reaction R10719: (2S)-2,3-Dihydroxypropane-1-sulfonate + NAD+ <=> (2S)-3-Sulfolactaldehyde + NADH + H+ [EC 1.1.1.373]. Catalysed by 4-hydroxybutyrate dehydrogenase / sulfolactaldehyde 3-reductase (yihU, K08318). Genes: E. coli yihU.

Sulfoquinovosyldiacylglycerol (SQDG) biosynthesis, glucose-1P => SQDG (module M01048)
1) D-Glucose 1-phosphate => UDP-glucose. Reaction R00289: UTP + D-Glucose 1-phosphate <=> Diphosphate + UDP-glucose [EC 2.7.7.64, 2.7.7.9]. Catalysed by UTP---glucose-1-phosphate uridylyltransferase (UGP3, K22920); UTP---glucose-1-phosphate uridylyltransferase (cugP, K28660). Genes: Arabidopsis UGP3.
2) UDP-glucose => UDP-6-sulfoquinovose. Reaction R05775: UDP-glucose + Sulfite <=> UDP-6-sulfoquinovose + H2O [EC 3.13.1.1]. Catalysed by UDP-sulfoquinovose synthase (SQD1, sqdB, K06118). Genes: Arabidopsis SQD1.
3) UDP-6-sulfoquinovose + 1,2-Diacyl-sn-glycerol => Sulfoquinovosyldiacylglycerol. Reaction R06867: UDP-6-sulfoquinovose + 1,2-Diacyl-sn-glycerol <=> Sulfoquinovosyldiacylglycerol + UDP. Catalysed by sulfoquinovosyltransferase (SQD2, K06119). Genes: Arabidopsis SQD2.

Sulfoquinovose degradation, sulfoquinovose => glucose (module M01051)
1) 6-Sulfo-alpha-D-quinovose => 6-Dehydro-D-glucose + Sulfite. Reaction R13723: 6-Sulfo-alpha-D-quinovose + Oxygen + 2-Oxoglutarate <=> 6-Dehydro-D-glucose + HSO3- + Succinate + CO2 + H+. Catalysed by sulfoquinovose dioxygenase (sqoD, K29133).
2) New starting compound: 6-Sulfo-beta-D-quinovose => 6-Dehydro-D-glucose + Sulfite. Reaction R13724: 6-Sulfo-beta-D-quinovose + Oxygen + 2-Oxoglutarate <=> 6-Dehydro-D-glucose + HSO3- + Succinate + CO2 + H+. Catalysed by sulfoquinovose dioxygenase (sqoD, K29133).
3) 6-Dehydro-D-glucose => D-Glucose. Reaction R12997: D-Glucose + NADP+ <=> 6-Dehydro-D-glucose + NADPH + H+ [EC 1.1.1.432]. Catalysed by 6-dehydroglucose reductase (smoB, squF, K26057).

Further reactions
  Links (2S)-3-Sulfolactaldehyde and (S)-3-Sulfolactate. Reaction R11677: (2S)-3-Sulfolactaldehyde + NAD+ + H2O <=> (S)-3-Sulfolactate + NADH + H+ [EC 1.2.1.97]. Catalysed by 3-sulfolactaldehyde dehydrogenase (K28635).
  Links (S)-3-Sulfolactate and 3-Sulfopyruvate. Reaction R05693: (S)-3-Sulfolactate + NAD+ <=> 3-Sulfopyruvate + NADH + H+ [EC 1.1.1.310]. Catalysed by (S)-sulfolactate dehydrogenase (slcC, K16843).
  Links 6-Deoxy-6-sulfo-D-fructose and (2S)-3-Sulfolactaldehyde. Reaction R12731: 6-Deoxy-6-sulfo-D-fructose + D-Glyceraldehyde 3-phosphate <=> (2S)-3-Sulfolactaldehyde + beta-D-Fructose 6-phosphate [EC 2.2.1.14]. Catalysed by 6-deoxy-6-sulfo-D-fructose transaldolase (sftT, K00617).
  Links (2S)-2,3-Dihydroxypropane-1-sulfonate and 3-Oxopropane-1-sulfonate. Reaction R12762: (2S)-2,3-Dihydroxypropane-1-sulfonate <=> 3-Oxopropane-1-sulfonate + H2O [EC 4.2.1.177]. Catalysed by (2S)-3-sulfopropanediol dehydratase (hpfG, K25255); (2S)-3-sulfopropanediol dehydratase activating enzyme (hpfH, K25263).
  Links 3-Oxopropane-1-sulfonate and 3-Hydroxypropane-1-sulfonate. Reaction R13571: 3-Oxopropane-1-sulfonate + NADH + H+ <=> 3-Hydroxypropane-1-sulfonate + NAD+ [EC 1.1.1.-]. Catalysed by 3-sulfopropionaldehyde reductase (hpfD, K28638).
  Links 3-Oxopropane-1-sulfonate and 3-Sulfopropionyl-CoA. Reaction R13573: 3-Oxopropane-1-sulfonate + CoA + NAD+ <=> 3-Sulfopropionyl-CoA + NADH + H+ [EC 1.2.1.-]. Catalysed by 3-sulfopropionaldehyde dehydrogenase (hpfX, K28639).
  Links 3-Sulfopropionyl-CoA and 3-Sulfopropionate. Reaction R13572: 3-Sulfopropionyl-CoA + ADP + Orthophosphate <=> 3-Sulfopropionate + ATP + CoA [EC 6.2.1.-]. Catalysed by 3-sulfopropionyl-CoA ligase subunit HpfY (hpfY, K28640); 3-sulfopropionyl-CoA ligase subunit HpfZ (hpfZ, K28641).
  Links (2S)-2,3-Dihydroxypropane-1-sulfonate and 2-Oxo-3-hydroxypropane-1-sulfonate. Reaction R13574: (2S)-2,3-Dihydroxypropane-1-sulfonate + NADP+ <=> 2-Oxo-3-hydroxypropane-1-sulfonate + NADPH + H+ [EC 1.1.1.-]. Catalysed by (S)-2,3-Dihydroxypropane-1-sulfonate 2-dehydrogenase (hpsO, K28642).
  Links 2-Oxo-3-hydroxypropane-1-sulfonate and (R)-2,3-Dihydroxypropane-1-sulfonate. Reaction R13575: 2-Oxo-3-hydroxypropane-1-sulfonate + NADH + H+ <=> (R)-2,3-Dihydroxypropane-1-sulfonate + NAD+ [EC 1.1.1.-]. Catalysed by (R)-2,3-Dihydroxypropane-1-sulfonate 2-dehydrogenase (hpsP, K28643).
  Links (R)-2,3-Dihydroxypropane-1-sulfonate and (2R)-3-Sulfolactate. Reaction R09545: (R)-2,3-Dihydroxypropane-1-sulfonate + 2 NAD+ + H2O <=> (2R)-3-Sulfolactate + 2 NADH + 2 H+ [EC 1.1.1.308]. Catalysed by sulfopropanediol 3-dehydrogenase (hpsN, K15509).
  (2R)-3-Sulfolactate <=> 3-Sulfopyruvate. Reaction R07136: (2R)-3-Sulfolactate + NAD+ <=> 3-Sulfopyruvate + NADH + H+ [EC 1.1.1.337, 1.1.1.37]. Catalysed by malate dehydrogenase (mdh, K00024); malate dehydrogenase (MDH1, K00025); malate dehydrogenase (MDH2, K00026). Genes: human MDH1, MDH2; budding yeast MDH3, MDH1, MDH2; Arabidopsis c-NAD-MDH1, c-NAD-MDH2, c-NAD-MDH3, mMDH1, PMDH1, mMDH2, MDH, PMDH2; E. coli mdh.
  Links (2R)-3-Sulfolactate and 3-Sulfopyruvate. Reaction R07137: (2R)-3-Sulfolactate + NADP+ <=> 3-Sulfopyruvate + NADPH + H+ [EC 1.1.1.338]. Catalysed by (2R)-3-sulfolactate dehydrogenase (NADP+) (comC, K16844).
  Links (2R)-3-Sulfolactate and Pyruvate. Reaction R07633: (2R)-3-Sulfolactate <=> Pyruvate + HSO3- [EC 4.4.1.24]. Catalysed by (2R)-sulfolactate sulfo-lyase subunit alpha (suyA, K16845); (2R)-sulfolactate sulfo-lyase subunit beta (suyB, K16846).
  Links Sulfoacetyl-CoA and Sulfoacetate. Reaction R13566: Sulfoacetyl-CoA + ADP + Orthophosphate <=> Sulfoacetate + ATP + CoA [EC 6.2.1.-]. Catalysed by sulfoacetyl-CoA ligase subunit SqwK (sqwK, K28648); sulfoacetyl-CoA ligase subunit SqwL (sqwL, K28649).
  Reaction R12764: (2S)-2,3-Dihydroxypropane-1-sulfonate <=> Hydroxyacetone + Sulfite [EC 4.4.1.41]. Catalysed by (2S)-3-sulfopropanediol sulfolyase (hpsG, K25264); (2S)-3-sulfopropanediol sulfolyase activating enzyme (hpsH, K25265).
  Reaction R13611: Sulfofucose + NAD+ <=> 6-Deoxy-6-sulfo-D-galactono-1,5-lactone + NADH + H+ [EC 1.1.1.444]. Catalysed by sulfofucose 1-dehydrogenase (sfcH, K28731).
  Reaction R13620: 6-Deoxy-6-sulfo-D-galactono-1,5-lactone + H2O <=> 6-Deoxy-6-sulfo-D-galactonate [EC 3.1.1.125]. Catalysed by 6-deoxy-6-sulfo-D-galactonolactonase (sfcD, K28721).

Other orthologs on the map
  sulfoquinovosidase (yihQ, K15922) [EC 3.2.1.199]: E. coli yihQ
  sulfoquinovose monooxygenase (smoC, squD, K26058) [EC 1.14.14.181]
  sulfoquinovose mutarotase (K28636) [EC 5.1.3.43]: E. coli yihR
  sulfoquinovose monooxygenase component (smoA, K28637) [EC 1.5.1.42]
  sulfoacetaldehyde dehydrogenase (sqwD, K28647) [EC 1.2.1.-]
  6-deoxy-6-sulfo-D-galactonate dehydratase (sfcF, K28732) [EC 4.2.1.185]
  2-dehydro-3,6-dideoxy-6-sulfo-D-galactonate aldolase (sfcE, K28733) [EC 4.1.2.67]

Other compounds on the map
  Hydroxyacetone (C05235)
  HSO3- (C11481)
  2-Dehydro-3,6-dideoxy-6-sulfo-D-galactonate (C23111)
  6-Deoxy-6-sulfo-D-galactonate (C23112)
  Sulfofucose (C23114)
  6-Deoxy-6-sulfo-D-galactono-1,5-lactone (C23115)

Modules
  Sulfoquinovosyldiacylglycerol (SQDG) biosynthesis, glucose-1P => SQDG (M01048)
  Sulfoquinovose degradation, sulfoglycolytic Embden-Meyerhof pathway, beta-sulfoquinovose => (S)-DHPS (M01049)
  Sulfoquinovose degradation, sulfoglycolytic Entner-Doudoroff pathway, sulfoquinovose => (S)-3-sulfolactate (M01050)
  Sulfoquinovose degradation, sulfoquinovose => glucose (M01051)
  Sulfoquinovose degradation, beta-sulfoquinovose => isethionate (M01052)

References
  PubMed ids linked to this entry: 11960029, 20150239, 24463506, 26195800, 26768360, 30546350, 36196895, 37404184, 39429772, 32571930, 32919372
